Organism: Homo sapiens

Receptors in cell-cell communication lists:
- GPBAR1 (G protein-coupled bile acid receptor 1): listed by MetaLinksDB; metabolite binding; score 315

Ligand: Taurodeoxycholic acid